Relations of Homo sapiens OR2A7 in Comparative Toxicogenomics Database, through Pathway Commons

OR2A7 is affected by aflatoxin B1 [PMID 27153756]; benzo[a]pyrene [PMID 27901495]; bis(2-ethylhexyl) phthalate [PMID 31163220]; cadmium atom [PMID 35301059]; silicon dioxide [PMID 34973136]; sodium arsenite [PMID 34032870].